Pathway figure: Cathepsin family target genes in phagosomes
Paper: Cathepsin S are involved in human carotid atherosclerotic disease progression, mainly by mediating phagosomes: bioinformatics and in vivo and vitro experiments. Hailong Wang, et al. PeerJ. 2022;10:e12846. PMC8833225, F4
Automatic matches of the figure's words to Homo sapiens gene names (unchecked): STX7, VAMP3, RILP, TUBB, PIKFYVE, M6PR, MPO, CALR, STX18, TLR2, TLR4, TLR6, MARCO, CD36, C3, CD14

Caption: Fifteen genes (CTSS, CYBA, CYBB, FCGR2A, FCGR2B, HLA-DMA, HLA-DPA1, HLA-DPB1, HLA-DRA, ITGAM, ITGB2, MSR1, NCF2, TLR2, and MARCO) were significantly enriched in the phagosome signaling pathway.
